MNXR185496: reaction in the MetaNetX namespace

Reaction: D-glucose (MNXM1364061) + a protopanaxatriol-type ginsenoside with no glycosidic modification at position 6 (MNXM148010) + monosaccharide (MNXM19454) = 6-Gly-Glc-Protopanaxatriol-ginsenosides (MNXM744266) + 2 H2O (WATER)
Not balanced or not checked.
Compounds:
- D-glucose (MNXM1364061; chebi:4167), C6H12O6, charge 0, SMILES OC[C@H]1OC(O)[C@H](O)[C@@H](O)[C@@H]1O
- a protopanaxatriol-type ginsenoside with no glycosidic modification at position 6 (MNXM148010; metacycM:Protopanaxatriol-type-6OH-ginsenosides), C30H51O4*, charge 0, SMILES [*]O[C@@](C)(CCC=C(C)C)[C@H]1CC[C@]2(C)[C@@H]1[C@H](O)C[C@@H]1[C@@]3(C)CC[C@H](O)C(C)(C)[C@@H]3[C@@H](O)C[C@]12C
- monosaccharide (MNXM19454; chebi:35381)
- 6-Gly-Glc-Protopanaxatriol-ginsenosides (MNXM744266; seedM:cpd36612), C36H60O9*2, charge 0, SMILES [*]O[C@H]1[C@H](O[C@H]2C[C@]3(C)[C@H](C[C@@H](O)[C@@H]4[C@@H]([C@](C)(CCC=C(C)C)O[*])CC[C@]43C)[C@@]3(C)CC[C@H](O)C(C)(C)[C@H]23)O[C@H](CO)[C@@H](O)[C@@H]1O
- H2O (WATER; mnx:WATER), H2O, charge 0, SMILES [H]O[H]

The same reaction in each source database:
- ModelSEED rxn44033: 2 H2O + 6-Gly-Glc-Protopanaxatriol-ginsenosides = D-Glucose + Monosaccharides + Protopanaxatriol-type-6OH-ginsenosides
